One subsystem of iYS1720, a genome-scale metabolic model of Salmonella pan-reactome: 22 reactions and 31 genes.

1. Phosphoglycerate mutase, EC 5.4.2.1, 5.4.2.11, 5.4.2.12
   D-Glycerate 2-phosphate <=> 3-Phospho-D-glycerate  (cytosol)
   Genes: PmgI or GpmB or GpmA
   Rhea 15902, 15903; KEGG R01518; MetaNetX MNXR102547

2. Phosphoglycerate kinase, EC 2.7.2.3
   3-Phospho-D-glycerate + ATP <=> 3-Phospho-D-glyceroyl phosphate + ADP  (cytosol)
   Genes: Pgk
   Rhea 14801, 14804; KEGG R01512; MetaNetX MNXR102538

3. Glyceraldehyde-3-phosphate dehydrogenase, EC 1.2.1.12, 1.2.1.59
   Glyceraldehyde 3-phosphate + NAD+ + Phosphate <=> 3-Phospho-D-glyceroyl phosphate + H+ + NADH  (cytosol)
   Genes: GapA
   Rhea 10303, 10300; KEGG R01061; MetaNetX MNXR100040

4. Enolase, EC 4.2.1.11
   D-Glycerate 2-phosphate <=> H2O + Phosphoenolpyruvate  (cytosol)
   Genes: Eno
   Rhea 10166, 10165; KEGG R00658; MetaNetX MNXR97932

5. Pyruvate kinase, EC 2.7.1.40
   ADP + H+ + Phosphoenolpyruvate => ATP + Pyruvate  (cytosol)
   Genes: PykA or PykF
   Rhea 18160, 18159; KEGG R00200; MetaNetX MNXR103371

6. Pyruvate dehydrogenase, EC 1.8.1.4, 1.2.1.51, 1.2.4.1, 2.3.1.12
   CoA + NAD+ + Pyruvate => Acetyl-CoA + CO2 + NADH  (cytosol)
   Genes: AceE and AceF and LpdA
   Rhea 28043, 28045; KEGG R00209; MetaNetX MNXR102425

7. Phosphoenolpyruvate synthase, EC 2.7.9.2
   ATP + H2O + Pyruvate => AMP + 2 H+ + Phosphoenolpyruvate + Phosphate  (cytosol)
   Genes: Pps
   Rhea 11364, 11367; KEGG R00199; MetaNetX MNXR103140

8. Glucose-1-phosphatase, EC 3.1.3.10
   D-Glucose 1-phosphate + H2O => D-Glucose + Phosphate  (periplasm)
   Genes: Agp
   Rhea 19933, 19936; KEGG R00304; MetaNetX MNXR99844

9. Fructose-bisphosphate aldolase, EC 4.1.2.13
   D-Fructose 1,6-bisphosphate <=> Dihydroxyacetone phosphate + Glyceraldehyde 3-phosphate  (cytosol)
   Genes: FbaB or Fba
   Rhea 14729, 14732; KEGG R01068; MetaNetX MNXR99459

10. Triose-phosphate isomerase, EC 5.3.1.1
   Dihydroxyacetone phosphate <=> Glyceraldehyde 3-phosphate  (cytosol)
   Genes: TpiA
   Rhea 18587, 18588; KEGG R01015; MetaNetX MNXR104918

11. Fructose 6-phosphate aldolase, EC 4.1.2
   D-Fructose 6-phosphate <=> Dihydroxyacetone + Glyceraldehyde 3-phosphate  (cytosol)
   Genes: TalC
   Rhea 28002, 28003; MetaNetX MNXR99075

12. Fructose-bisphosphatase, EC 3.1.3.11
   D-Fructose 1,6-bisphosphate + H2O => D-Fructose 6-phosphate + Phosphate  (cytosol)
   Genes: GlpX or Fbp
   Rhea 11067, 11065; MetaNetX MNXR99465

13. Phosphofructokinase, EC 2.7.1.11
   ATP + D-Fructose 6-phosphate => ADP + D-Fructose 1,6-bisphosphate + H+  (cytosol)
   Genes: PfkA or PfkB
   Rhea 16111, 16109; MetaNetX MNXR102507

14. Glucose-6-phosphate isomerase, EC 5.3.1.9
   D-Glucose 6-phosphate <=> D-Fructose 6-phosphate  (cytosol)
   Genes: Pgi
   MetaNetX MNXR102535

15. Glucose-6-phosphate phosphatase, EC 3.1.3.9, 3.1.3.58
   D-Glucose 6-phosphate + H2O => D-Glucose + Phosphate  (cytosol)
   Genes: YbiV(2) or YbiV(1)
   Rhea 16691, 16689; KEGG R00303; MetaNetX MNXR99912

16. Hexokinase (D-glucose:ATP), EC 2.7.1.1, 2.7.1.2
   ATP + D-Glucose => ADP + D-Glucose 6-phosphate + H+  (cytosol)
   Genes: Glk
   Rhea 17827, 17828; KEGG R00299; MetaNetX MNXR100612

17. 1,4-alpha-glucan branching enzyme (glycogen -> bglycogen), EC 2.4.1.18
   Glycogen => Branching glycogen  (cytosol)
   Genes: GlgB
   MetaNetX MNXR100155

18. Glycogen phosphorylase, EC 2.4.1.1
   Branching glycogen + Phosphate => D-Glucose 1-phosphate  (cytosol)
   Genes: MalP or GlgP
   MetaNetX MNXR100215

19. Glucose-1-phosphate adenylyltransferase, EC 2.7.7.27
   ATP + D-Glucose 1-phosphate + H+ => ADPglucose + Diphosphate  (cytosol)
   Genes: GlgC
   Rhea 12122, 12121; KEGG R00948; MetaNetX MNXR100243

20. Glycogen synthase (ADPGlc), EC 2.4.1.21
   ADPglucose => ADP + Glycogen + H+  (cytosol)
   Genes: GlgA
   MetaNetX MNXR100223

21. Glycogen phosphorylase
   Glycogen + Phosphate => D-Glucose 1-phosphate  (cytosol)
   Genes: GlgP or MalP
   MetaNetX MNXR100214

22. Glycogen debranching enzyme (bglycogen -> glycogen), EC 2.4.1.18
   Branching glycogen => Glycogen  (cytosol)
   Genes: GlgX
   MetaNetX MNXR100155

Subsystem: Glycolysis and Gluconeogenesis